L-arginine biosynthesis II (acetyl cycle) (MetaCyc pathway; reactions matched in BKMS-react)

- argininosuccinate synthase (EC 6.3.4.5) [Homo sapiens ASS1; Mus musculus Ass1; Saccharomyces cerevisiae S288C ARG1; Escherichia coli K-12 argG; Arabidopsis thaliana At4g24830; Bacillus subtilis subsp. subtilis str. 168 argG]: ATP + L-citrulline + L-aspartate = AMP + diphosphate + 2-(Nomega-L-arginino)succinate
   note: natural substrates
   ids: KEGG R01954; MetaCyc ARGSUCCINSYN-RXN; SABIO-RK 572; BRENDA BR142,BS408483
- carbamoyl-phosphate synthase (ammonia) (EC 6.3.4.16) [Homo sapiens CPS1, CAD; Mus musculus Cps1, Cad; Saccharomyces cerevisiae S288C CPA2, URA2; Escherichia coli K-12 carB; Arabidopsis thaliana CARB; Bacillus subtilis subsp. subtilis str. 168 pyrAB, carB]; carbamoyl-phosphate synthase (glutamine-hydrolysing) (EC 6.3.5.5) [Homo sapiens CAD; Mus musculus Cad; Saccharomyces cerevisiae S288C CPA1, CPA2, URA2; Escherichia coli K-12 carA, carB; Arabidopsis thaliana CARA, CARB; Bacillus subtilis subsp. subtilis str. 168 pyrAA, pyrAB, carA, carB]: 2 ATP + L-glutamine + hydrogencarbonate + H2O = 2 ADP + phosphate + L-glutamate + carbamoyl phosphate
   note: multi-step reaction (see R00256+R10948+R10949+R01395); natural substrates, multi-step reaction
   ids: KEGG R00575; MetaCyc CARBPSYN-RXN; SABIO-RK 203; BRENDA BR152
- amino-acid N-acetyltransferase (EC 2.3.1.1) [Homo sapiens NAGS; Mus musculus Nags; Saccharomyces cerevisiae S288C ARG7, ARG2; Escherichia coli K-12 argA; Arabidopsis thaliana At2g37500, NAGS1, NAGS2; Bacillus subtilis subsp. subtilis str. 168 argJ]; aspartate N-acetyltransferase (EC 2.3.1.17) [Homo sapiens ASPNAT; Mus musculus Aspnat]; phosphinothricin acetyltransferase (EC 2.3.1.183) [Bacillus subtilis subsp. subtilis str. 168 ywnH]; acetylglutamate kinase (EC 2.7.2.8) [Saccharomyces cerevisiae S288C ARG5,6; Escherichia coli K-12 argB; Arabidopsis thaliana NAGK; Bacillus subtilis subsp. subtilis str. 168 argB]; carbamoyl-phosphate synthase (ammonia) (EC 6.3.4.16) [Homo sapiens CPS1, CAD; Mus musculus Cps1, Cad; Saccharomyces cerevisiae S288C CPA2, URA2; Escherichia coli K-12 carB; Arabidopsis thaliana CARB; Bacillus subtilis subsp. subtilis str. 168 pyrAB, carB]: acetyl-CoA + L-glutamate = CoA + N-acetyl-L-glutamate
   note: natural substrates
   ids: KEGG R00259; MetaCyc N-ACETYLTRANSFER-RXN; SABIO-RK 764; BRENDA BR43962
- glutamate N-acetyltransferase (EC 2.3.1.35) [Saccharomyces cerevisiae S288C ARG7; Arabidopsis thaliana At2g37500; Bacillus subtilis subsp. subtilis str. 168 argJ]: N2-acetyl-L-ornithine + L-glutamate = L-ornithine + N-acetyl-L-glutamate
   note: natural substrates
   ids: KEGG R02282; MetaCyc GLUTAMATE-N-ACETYLTRANSFERASE-RXN; SABIO-RK 2247; BRENDA BR44035
- acetylornithine transaminase (EC 2.6.1.11) [Saccharomyces cerevisiae S288C ARG8; Escherichia coli K-12 argD; Arabidopsis thaliana WIN1; Bacillus subtilis subsp. subtilis str. 168 argD]; ornithine aminotransferase (EC 2.6.1.13) [Homo sapiens OAT; Mus musculus Oat; Saccharomyces cerevisiae S288C CAR2; Arabidopsis thaliana DELTA-OAT; Bacillus subtilis subsp. subtilis str. 168 rocD]: N2-acetyl-L-ornithine + 2-oxoglutarate = N-acetyl-L-glutamate 5-semialdehyde + L-glutamate
   note: natural substrates
   ids: KEGG R02283; MetaCyc ACETYLORNTRANSAM-RXN; SABIO-RK 2248; BRENDA BR48055
- argininosuccinate lyase (EC 4.3.2.1) [Homo sapiens ASL; Mus musculus Asl; Saccharomyces cerevisiae S288C ARG4; Escherichia coli K-12 argH; Arabidopsis thaliana At5g10920; Bacillus subtilis subsp. subtilis str. 168 argH]; adenylosuccinate lyase (EC 4.3.2.2) [Homo sapiens ADSL; Mus musculus Adsl; Saccharomyces cerevisiae S288C ADE13; Escherichia coli K-12 purB; Bacillus subtilis subsp. subtilis str. 168 purB]: 2-(Nomega-L-arginino)succinate = fumarate + L-arginine
   note: natural substrates
   ids: KEGG R01086; MetaCyc ARGSUCCINLYA-RXN; SABIO-RK 573; BRENDA BR3431
- ornithine carbamoyltransferase (EC 2.1.3.3) [Homo sapiens OTC; Mus musculus Otc; Saccharomyces cerevisiae S288C ARG3; Escherichia coli K-12 argI, argF; Arabidopsis thaliana OTC; Bacillus subtilis subsp. subtilis str. 168 argF]; putrescine carbamoyltransferase (EC 2.1.3.6); agmatine deiminase (EC 3.5.3.12) [Arabidopsis thaliana AIH]: carbamoyl phosphate + L-ornithine = phosphate + L-citrulline
   note: natural substrates
   ids: KEGG R01398; MetaCyc ORNCARBAMTRANSFER-RXN; SABIO-RK 98; BRENDA BR43950,BS140887
- acetylglutamate kinase (EC 2.7.2.8) [Saccharomyces cerevisiae S288C ARG5,6; Escherichia coli K-12 argB; Arabidopsis thaliana NAGK; Bacillus subtilis subsp. subtilis str. 168 argB]: ATP + N-acetyl-L-glutamate = ADP + N-acetyl-L-glutamyl 5-phosphate
   note: natural substrates
   ids: KEGG R02649; MetaCyc ACETYLGLUTKIN-RXN; SABIO-RK 2545; BRENDA BR47830
- N-acetyl-gamma-glutamyl-phosphate reductase (EC 1.2.1.38) [Saccharomyces cerevisiae S288C ARG5,6; Escherichia coli K-12 argC; Arabidopsis thaliana At2g19940; Bacillus subtilis subsp. subtilis str. 168 argC]: N-acetyl-L-glutamate 5-semialdehyde + NADP+ + phosphate = N-acetyl-L-glutamyl 5-phosphate + NADPH + H+
   note: natural substrates
   ids: KEGG R03443; MetaCyc N-ACETYLGLUTPREDUCT-RXN; BRENDA BR36780
Gene names in square brackets are Swiss-Prot proteins with that EC number.